IL12RB1 (interleukin 12 receptor, beta 1)
Signalling relations curated in SPIKE. Organism: Homo sapiens.

Member of: Cytokine receptors (family); IL23R (complex)
Interacts with: STAT4 (IP) [PMID 16189514]